Sell (MGI:MGI:98279)
Organism: Mus musculus
Type: Gene Ontology causal activity model

Annotated activities:
- Sell has cell adhesion molecule binding; input Glycam1 [physical interaction: PMID 14597732]
- Sell acts causally upstream of or within response to ATP (occurs in spleen; occurs in T cell) [direct assay: PMID 15914561]
- Sell has protein binding; input Prol1 [physical interaction: PMID 11389866]
Other statements:
- Sell (located in cell surface) [direct assay: PMID 23620790]
- Sell (located in external side of plasma membrane (part of CD4-positive, alpha-beta T cell)) [direct assay: PMID 16227984]
- Sell (located in external side of plasma membrane (part of CD4-positive, alpha-beta T cell)) [direct assay: PMID 16973387]
- Sell (located in external side of plasma membrane (part of CD8-positive, alpha-beta T cell)) [direct assay: PMID 15477346]
- Sell (located in external side of plasma membrane (part of T cell)) [direct assay: PMID 10072077]
- Sell (located in external side of plasma membrane (part of myeloid lineage restricted progenitor cell)) [direct assay: PMID 8043862]
- Sell (located in external side of plasma membrane (part of spleen; part of T cell)) [direct assay: PMID 19008373]
- Sell (located in external side of plasma membrane (part of thymocyte)) [direct assay: PMID 18836449]
- Sell (located in external side of plasma membrane) [direct assay: PMID 18628982]
- Sell (located in plasma membrane (part of submandibular gland epithelium; part of epithelial cell)) [direct assay: PMID 11389866]
- external side of plasma membrane (part of spleen) [direct assay: PMID 15914561]